L-leucine biosynthesis in Citrifermentans bemidjiense (strain ATCC BAA-1014 / DSM 16622 / JCM 12645 / Bem) (Geobacter bemidjiensis)

Class: Amino-acid biosynthesis

Sub-pathway: L-leucine from 3-methyl-2-oxobutanoate
Step 2 of 4: 3-isopropylmalate dehydratase large subunit, gene leuC (Gbem_2737), UniProt B5EHU2, EC 4.2.1.33
  (2R,3S)-3-isopropylmalate = (2S)-2-isopropylmalate [RHEA:32287]
  Cofactors: [4Fe-4S] cluster
  Evidence for the pathway: by sequence model
